Homocitrate synthase, mitochondrial (2-isopropylmalate synthase 1, chloroplastic, IPMS1, UniProt Q9LPR4)

Organism: Arabidopsis thaliana
EC: 2.3.3.13

Function
Catalyzes the condensation of the acetyl group of acetyl-CoA with 3-methyl-2-oxobutanoate (2-oxoisovalerate) to form 3-carboxy-3-hydroxy-4-methylpentanoate (2-isopropylmalate). Involved in Leu biosynthesis, but do not participate in the chain elongation of glucosinolates.

Reactions catalysed
Oxoglutaric acid + Acetyl-CoA + Water => Coenzyme A + Homocitric acid + Hydrogen Ion